Organism: Homo sapiens
Source: CORUM
Cell line: HEK293 cells
Purification: beta galactosidase complementation
Reference: PMID 17023202

Subunits (2):
- GPR4 (G protein-coupled receptor 4): G-protein coupled receptor 4
- LPAR3 (lysophosphatidic acid receptor 3): Lysophosphatidic acid receptor 3

Complex: GPR4-LPAR3 complex
Functions: G protein-coupled receptor signaling pathway; lysophosphatidic acid receptor activity
